# PR:000045382

Organism: Rattus norvegicus
Source: iPTMnet
Note: the organism is that of the substrates

Substrates (phosphorylation sites) (1):
- Kcnc1 (potassium voltage-gated channel subfamily C member 1): S503 (PRO); PMID 16595659
